Curated chemical-gene interactions, Comparative Toxicogenomics Database
Organism: Homo sapiens

Effects on cell and tissue processes:
- the compound inhibits the reaction [Smoke analog affects actin cytoskeleton organization], in Endothelial Cells, Cell Line (PMID 25758670)
- the compound inhibits the reaction [Smoke analog affects regulation of calcium ion transport], in Endothelial Cells, Cell Line (PMID 25758670)

Compound: MRS 1845 (MeSH C503978)
